EC 2.7.13.3: histidine kinase (BRENDA) (part 5 of 16)
Variants in Bacillus subtilis: I108A (the point mutation does not affect KinA autophosphorylation activity, but interfers with KinA PAS-A dimerization) [Lee 2008]; I95A (the point mutation slightly reduces the KinA autophosphorylation activity and interfers with KinA PAS-A dimerization) [Lee 2008]; I95E (the point mutation reduces the KinA autophosphorylation activity and interfers with KinA PAS-A dimerization) [Lee 2008]; a significant decrease occurs of the autophosphorylation rate of a KinA protein lacking the N-terminal Per-ARNT-Sim domain, which plays a critical role in the catalytic activity of this enzyme [Lee 2008]; Y29A (the point mutation is an activating mutation in full-length KinA, but interfers with KinA PAS-A dimerization shifting the PAS-A monomer/dimer equilibrium significantly toward the monomeric form) [Lee 2008]; YycG depletion does not interfere with FtsZ localization, YycG is less active as a kinase of YycF in the absence of a division septum [Fukushima 2008]; A413R (the mutation impairs KinA activity, folding or stability) [Cunningham 2009]; Ala413L (the mutation impairs KinA activity, folding or stability) [Cunningham 2009]; F432C (the substitution has less effect on Sda binding) [Cunningham 2009]; F436S (the mutation increases the efficiency of sporulation in cells overexpressing KinA inhibitor Sda by about 10fold while actually reducing the efficiency of sporulation in cells that lack sda) [Cunningham 2009]; H430C (the substitution has less effect on Sda binding) [Cunningham 2009]; P410L (the mutation increases the efficiency of sporulation in cells overexpressing KinA inhibitor Sda by about 10fold while actually reducing the efficiency of sporulation in cells that lack sda) [Cunningham 2009]; P410L/F436S (the mutant has a low affinity for inhibitor Sda) [Cunningham 2009]; H188V (the mutant retains the phosphatase activity of the wild type protein, the mutation triggers formation of an N-terminal 2-helical coiled-coil and extensive dimerization and histidine phosphotransfer domain-ATP-binding domain association) [Albanesi 2009]; deletion in the abrB gene suppresses the DELTAkinD mutation [Shemesh 2013]; generation of a KinD-DegS hybrid kinase using overlapping PCR, overview. DegS is a sensory histidine kinase that is able to phosphorylate DegU, a DNA-binding response regulator. The DegS-DegU system controls many genes (both positively and negatively) including the fla/che operon that encodes dozens of genes involved in motility and chemotaxis [Shemesh 2013]
Variants in Bacillus subtilis: E342A (site-directed mutagenesis of the catalytic domain residue) [Trajtenberg 2010]; E343A (site-directed mutagenesis of the catalytic domain residue) [Trajtenberg 2010]; G192C/G334C (site-directed mutagenesis, the Cys-engineered mutant is used for interdomain disulfide covalent bonding studies) [Trajtenberg 2010]; H188V (site-directed mutagenesis of the catalytic domain residue) [Trajtenberg 2010]; Q193C/G334C (site-directed mutagenesis, the Cys-engineered mutant is used for interdomain disulfide covalent bonding studies) [Trajtenberg 2010]; S196C/G334C (site-directed mutagenesis, the Cys-engineered mutant is used for interdomain disulfide covalent bonding studies) [Trajtenberg 2010]; in vivo quantitative domain-based stepwise deletion analyses to determine the minimum functional domain of KinC, overview [Devi 2015]; generation of several truncation mutant of enzyme YycG. All truncated YycG constructs including the shortest one that featured only the cytoplasmic PAS and the two catalytic HisKA and HATPase domains retain the ability to localize to the septum. N-terminal truncations of YycG lose negative regulation of their activity, truncated YycG constructs fail to co-immunoprecipitate with the regulatory proteins YycH and YycI [Fukushima 2011]; H5K (mutation in extracellular tail, mutant is sensitive to pH) [Bortolotti 2020]; K32E/E36K (mutations in linker region, mutant shows higher activity at higher pH and maintains pH regulation) [Bortolotti 2020]; a truncated version of DesK, which lacks the transmembrane domain, is not pH-dependent [Bortolotti 2020]; R34E/ E36K/ R37E (mutations in linker region, mutant is inactive and insensitive to pH) [Bortolotti 2020]
Subunits in Bacillus subtilis: x * 69170 [Perego 1989]; x * 99000, SDS-PAGE [Fuhrer 1991]; x * 44600, calculation from nucleotide sequence [Klein 1993]; x * 48846, calculation from nucleotide sequence [Kobayashi 1995]; x * 47774, calculation from nucleotide sequence [Trach 1993]; dimer (wild-type KinA PAS-A, NMR, SDS-PAGE and gel filtration) [Lee 2008]; determination of the importance of several residues at the dimer interface for KinA enzymatic activity in vitro and in vivo, KinA architecture and domain structure, and PAS-A domain organization and secondary structure, overview [Lee 2008]; homodimer (YbdK-transmembrane domain forms homodimers in dodecyl-phosphocholine micelles, cross-linking assay and analytical ultracentrifugation analysis) [Kim 2010]; homodimer (x-ray crystallography) [Albanesi 2009]; analysis of the structure of enzyme catalytic and ATP-binding domain using the crystal structure, overview [Trajtenberg 2010]; homotetramer (KinC becomes active by forming a homotetramer via the N-terminal PAS domain) [Devi 2015]; the N-terminal transmembrane domain is dispensable but the PAS domain is needed for the kinase activity [Devi 2015]
Molecular weight in Bacillus subtilis: 69170 Da (x * 69170) [Perego 1989]; 99000 Da (x * 99000, SDS-PAGE) [Fuhrer 1991]; 44600 Da (x * 44600, calculation from nucleotide sequence) [Klein 1993]; 48846 x * 48846, calculation from nucleotide sequence [Kobayashi 1995]; 47774 Da (x * 47774, calculation from nucleotide sequence) [Trach 1993]; 46000 Da (YbdK-transmembrane domain dodecyl-phosphocholine complex, solution state NMR T1/T2 relaxation analysis) [Kim 2010]
pH optimum in Bacillus subtilis: 7.5 (assay at) [Lee 2008]; 7.6 (assay at) [Trajtenberg 2010]
pH range in Bacillus subtilis: 7 (catalytic activity is inhibited below pH 7) [Bortolotti 2020]
Temperature optimum in Bacillus subtilis: 25 °C (assay at) [Lee 2008]; 24 °C (assay at) [Trajtenberg 2010]
Crystal structure in Bacillus subtilis: purified recombinant residues 10-117 of KinA, fused to an N-terminal His6Gbeta1-tag and a TEV protease site in the tag-protein linker, free or as selenomethionine-tagged variant, hanging-drop vapor-diffusion method, 20°C, mixing of 0.001 ml 7 mg/mL protein solution containing 25 mM Tris pH 8.0, 100 mM NaCl, with 0.001 ml well solution containing 13-15% w/v PEG 10000, 0.1 M ammonium acetate, and 0.1 M bis-Tris, pH 5.5, and with 20 mM DTT in case of the selenomethionine-labeled protein, 4 days, cryoprotetion using 25% v/v glycerol, X-ray diffraction structure determination and analysis at 1.7-2.0 A resolution [Lee 2008]; the phosphorylated cytoplasmic domain of DesK is crystallized by hanging drop vapor diffusion, using 10% (w/v) PEG 3000, 0.1 M CHES, pH 9.5, and 10 mM MgCl2, at 18°C [Albanesi 2009]; purified recombinant DesK mutant H188V catalytic and ATP-binding domain in complex with ATP, by hanging drop vapour diffusion method, mixing of 0.002 ml of 10 mg/ml protein in 50 mM Tris-HCl, pH 8.0, 300 mM NaCl, 0.5 mM DTT, 10 mM MgCl2, 5 mM ATP, and 5 mM BeF3, with 0.002 ml of reservoir solution containing 20% PEG 3350, 0.2 M NH4ClX-ray diffraction structure determination and analysis at 1.8 A resolution [Trajtenberg 2010]
Cloning in Bacillus subtilis: expression of residues 10-117 of KinA, fused to an N-terminal His6Gbeta1-tag and a TEV protease site in the tag-protein linker, in Escherichia coli strain BL21(DE3), expresssion of the selenomethionine variant in Escherichia coli strain B834 [Lee 2008]; expressed in Escherichia coli BL21(DE3) cells [Kim 2010, Jacques 2008]; expressed in Escherichia coli [Albanesi 2009]; gene kinD, recombinant expression of the chimeric KinD-DegS hybrid kinase under control of the kinD native promoter in Escherichia coli strain DH5alpha, construct transfection to Bacillus subtilis strain NCIB3610 by SPP1 phage transduction [Shemesh 2013]; gene desK, recombinant expression of N-terminally His6-tagged wild-type and mutant enzymes in Escherichia coli strain M15/pREP4 [Trajtenberg 2010]; recombinant expression of His-tagged enzyme KinC in Escherichia coli strain BL21(DE3) [Devi 2015]; gene yycG, recombinant expression of trncated enzyme mutants. Expression of a soluble cytoplasmic YycG construct in a bacterial two-hybrid expression system using the full-length YycG or a truncated YycGDELTA211-611 that lacks all cytoplasmic domains, and cell division proteins FtsZ, FtsA, FtsW, DivIB, DivIC, FtsL, Pbp2B, EzrA, ZapA, SepF and MinJ as C-terminal fusions to the individual domains (T18 and T25) of the two-domain Bordatella pertussis adenylate cyclase protein. YycG makes specific interactions with FtsL, DivIB, Pbp2B and interactions with FtsW and EzrA appear also possible [Fukushima 2011]
Purification in Bacillus subtilis: Ni-NTA column chromatography and gel filtration [Kim 2010]; DEAE-agarose column chromatography, Ni-NTA column chromatography, glutathione-agarose resin column chromatography, and Superdex 200 gel filtration [Jacques 2008]; Ni2+-NTA agarose column chromatography [Cunningham 2009]; Ni2+ affinity column chromatography and Superdex 75 gel filtration [Albanesi 2009]; recombinant N-terminally His6-tagged wild-type and mutant enzymes from Escherichia coli strain M15/pREP4 by nickel affinity chromatography, dialysis, and gel filtration [Trajtenberg 2010]; recombinant His-tagged enzyme KinC from Escherichia coli strain BL21(DE3) by nicke affinity chromatography [Devi 2015]
Names used in Bacillus subtilis: subtilin biosynthesis sensor protein spaK [Klein 1994, Klein 1993]; sensor protein cssS [Hyyrylainen 2001, Kunst 1997, Medina 1997, Wipat 1998]; alkaline phosphatase synthesis sensor protein phoR [Kunst 1997, Lapidus 1997, Seki 1988]; chemotaxis protein cheA [Kunst 1997, Fuhrer 1991]; sensor protein citS [Kunst 1997, Yamamoto 2000, Yamamoto 1997b]; sensor protein degS [Kunst 1997, Henner 1988, Kunst 1988, Tanaka 1988]; sensor protein resE [Kunst 1997, Sorokin 1993, Sun 1996]; sensor protein yycG [Kunst 1997, Fabret 1998, Fukuchi 2000]; sporulation kinase A (stage II sporulation protein J) [Kunst 1997, Antoniewski 1990, Perego 1989]; sporulation kinase B [Kunst 1997, Oudega 1997, Trach 1993]; sporulation kinase C [Kunst 1997, Kobayashi 1995, LeDeaux 1995, Winters 1996]; CheN [Fuhrer 1991]; KINA [Lee 2008, Jacques 2008, Cunningham 2009, Buelow 2010]; sensor histidine kinase [Fukushima 2008, Buelow 2010, Trajtenberg 2010, Fukushima 2011]; YycG [Fukushima 2008, Fukushima 2011]; YbdK [Kim 2010]; sensor histidine kinase A [Jacques 2008]; DesK [Albanesi 2009, Trajtenberg 2010, Bortolotti 2020]; thermosensor histidine kinase [Albanesi 2009]; KinD [Shemesh 2013]; sensor histidine kinase D [Shemesh 2013]; sporulation kinase D [Shemesh 2013]; BSU19190 [Trajtenberg 2010]; class I HK [Trajtenberg 2010]; KinC [Devi 2015]; sporulation kinase [Devi 2015]; BSU40400 [Fukushima 2011]; WalK [Fukushima 2011]; YycG kinase [Fukushima 2011]; SPAK [Geiger 2017]; sensor histidine kinase DesK [Bortolotti 2020]

Protein in Synechocystis sp.: dspA (P20169) (strain PCC 6803) [Bartsevich 1995, Kaneko 1996, Reilly 1988]; cph1 (Q55168) (strain PCC 6803) [Kaneko 1995, Park 2000, Yeh 1997]; PCC6803, histidine kinase Hik10; PCC6803, histidine kinase Hik16; PCC6803, histidine kinase Hik33; PCC6803, histidine kinase Hik34; PCC6803, histidine kinase Hik41 [Paithoonrangsarid 2004]; PCC 6803, histidine kinase Hik34 [Suzuki 2005]; strain PCC 6803, histidine kinase Hik16; strain PCC 6803, histidine kinase Hik34; strain PCC 6803, histidine kinase Hik41 [Marin 2003]; strain PCC 6803 [Murata 2006, Michel 2009, Kimura 2009, Sakayori 2009]; PCC 6803 [Kanesaki 2007]; hik2 (P73276) [Kotajima 2014]; hik2 (P73276) (GT-L) [Cerveny 2015]; sphS (Q55586) [Shimura 2012]
Natural substrates and products in Synechocystis sp.: additional information; comment, then products: the enzyme is involved in chemical sensing (not stated) [Bartsevich 1995]; Rcp1 + ATP -> ? (Cph1 is a light-regulated histidine kinase that mediates red, far-red reversible phosphorylation of the a small response regulator Rcp1) [Yeh 1997]; ATP + protein L-histidine -> ADP + protein N-phospho-L-histidine (the three-component system of histidine kinases and response regulator, His16-Hik41-Rre17, acts as transducer of hyperosmotic stress) [Paithoonrangsarid 2004]; ATP + protein L-histidine -> ADP + protein N-phospho-L-histidine (the two-component system of histidine kinase and response regulator, His10-Rre3, acts as transducer of hyperosmotic stress) [Paithoonrangsarid 2004]; ATP + protein L-histidine -> ADP + protein N-phospho-L-histidine (the two-component system of histidine kinase and response regulator, His33-Rre31, acts as transducer of hyperosmotic stress) [Paithoonrangsarid 2004]; ATP + protein L-histidine -> ADP + protein N-phospho-L-histidine (the two-component systes of histidine kinase and response regulator, His34-Rre1, acts as transducer of hyperosmotic stress) [Paithoonrangsarid 2004]; ATP + histidine kinase Hik34 -> ADP + histidine kinase Hik34 N-phospho-L-histidine (histidine kinase Hik34 might negatively regulate the expression of certain heat shock genes that might by related to thermotolerance in Synechocystis) [Suzuki 2005]; ATP + protein L-histidine -> ADP + protein N-phospho-L-histidine (in Synechocystis sp. PCC 6803 four histidine kinases, Hik16, Hik33, Hik34, and Hik41, perceive and transduce salt signals) [Marin 2003]; ATP + protein L-histidine -> ADP + protein N-phospho-L-histidine (in Synechocystis sp. PCC 6803 four histidine kinases, Hik16, Hik33, Hik34, and Hik41, perceive and transduce salt signals. The Hik16/Hik41 system responds only to NaCl) [Marin 2003]; ATP + protein L-histidine -> ADP + protein N-phospho-L-histidine [Shimura 2012]
Substrates and products in Synechocystis sp.: the enzyme is involved in chemical sensing; products: (not stated) [Bartsevich 1995]; ATP + histidine kinase Hik34 -> ADP + histidine kinase Hik34 N-phospho-L-histidine (autophosphorylation, in vitro at physiological temperatures, but not at elevated temperatures, such as 44°C) [Suzuki 2005]
Cofactors in Synechocystis sp.: ATP [Michel 2009, Sakayori 2009, Shimura 2012]; FAD (Slr1759-Var I protein contains 0.11-0.26 mM cofactor per 1 mM protein) [Michel 2009]
Metals and ions in Synechocystis sp.: Cl- activates, the signal input domain of Hik2 responds to environmental Cl- concentration, key for induction of activity [Kotajima 2014]; Mg2+ (required) [Shimura 2012]
Activators (+) in Synechocystis sp.: Ssl3451 protein (enhances the autophosphorylation activity of the histidine kinase Hik33 by associating with it with a 1:1 stoichiometry both in vitro and in vivo, but does not affect its dephosphorylation) [Sakayori 2009]
Function in Synechocystis sp.: physiological function (the histidine kinase SphS is involved in transcriptional activation of the phosphate (Pi)-acquisition system) [Kimura 2009]; malfunction Hik2 mutants are not viable [Kotajima 2014]; Hik2 contains a GAF (cGMP-specific phosphodiesterases, adenylyl cyclases and FhlA) domain in the signal input region [Kotajima 2014]; physiological function Hik2 is one of three essential histidine kinases in the cyanobacterium Synechocystis sp. PCC 6803. The signal input domain of Hik2 responds to environmental Cl- concentration Synechocystis sp. [Kotajima 2014]; malfunction (DeltaHik34 mutant cells are resistant to heat stress within its first hours, they cannot recover after 24 h long high temperature treatment, while the wild-type cell population is able to recover after 24 h of cultivation at 44°C. The damage caused by high temperature depends on many factors, which differ in these experiments: light intensity, CO2 content, the growth stage, or the growth temperature before heat stress. In DELTAHik34 mutant, the content of all pigments starts to decrease after 6 h of heat stress. Heat stress phenotypes, overview) [Cerveny 2015]; physiological function (the enzyme Hik34 plays an important role in changes in transcriptome, proteome, lipidome, and photosynthesis in response to short term heat stress. Hik34 affects the expression of sets of genes under salt and osmotic stress, under normal conditions and heat stress and under oxidative stress) [Cerveny 2015]; malfunction (removal of the HAMP or the PAS domain from Hik33n-SphSc and substitutions of amino acid residues in the PAS domain influence kinase activity, overview. Subdomain-deleted variants of Hik33n-SphSc show reduced activity compared to the unaltered chimera) [Shimura 2012]; physiological function (histidine kinase Hik33 is one of the key regulators helping Synechocystis acclimate to multiple stress conditions, Hik33 may play important roles in allowing cells to acclimate to changing environmental conditions) [Shimura 2012]; physiological function (histidine kinase SphS senses phosphate-deficient conditions. SphS phosphorylates its cognate response regulator, SphR, under phosphate-deficient conditions and regulates the expression of the so-called pho regulon, which includes genes for acclimation to phosphate-deficient conditions, namely genes for a periplasmic alkaline phosphatase PhoA and phosphate transporters) [Shimura 2012]
Localisation in Synechocystis sp.: membrane (Hik33 perceives the cold signal via rigidification of membrane lipids) [Murata 2006]; membrane [Kimura 2009]; the signal input domain of Hik2 does not contain any membrane-spanning regions except the GAF domain, so it is expected to be a cytosolic protein [Kotajima 2014]; membrane (transmembrane enzyme) [Shimura 2012]
Source tissue in Synechocystis sp.: cell culture (optimal growth temperature for Synechocystis is 32-38°C, for both wild-type and DELTAHik34 mutant strains showing the same growth rates) [Cerveny 2015]
Post-translational modification in Synechocystis sp.: phosphoprotein (the Slr1759 histidine kinase domain undergoes autophosphorylation in vitro) [Michel 2009]; phosphoprotein (autophosphorylation) [Sakayori 2009]
Variants in Synechocystis sp.: inactivation of each putative hik gene, no significant alterations in gene expression in most of the mutants. DeltaHik33 and deltaHik19 exhibit reduced ability to activate luciferase at low temperature. Deltahik27, deltahik34, and deltahik20 show enhanced expression of some genes, whereas others are repressed. In deltaHik34 cells, levels of transcripts of heat-shock genes are elevated. In deltaHik33-, deltaHik34-, deltaHik16-, and deltaHik41-mutant cells gene expression is significantly affected by elevated levels of NaCl [Murata 2006]; mutation of hik41 does not affect the expression of the genes located downstream of this gene, 22 H2O2-inducible genes are either totally or almost totally unresponsive to H2O2 in deltaHik33 mutant cells, whereas mutation of Hik34, Hik16 or Hik41 abolishes the H2O2 induction of only two genes, Hik16 and Hik41 regulate the H2O2-inducible expression of the same two genes [Kanesaki 2007]; D156A site-directed mutagenesis, the point mutant of recombinant fused sensor, Hik2n-Hik7c construct is inactive in alkaline phosphatase activity [Kotajima 2014]; G123A site-directed mutagenesis, the point mutant of recombinant fused sensor, Hik2n-Hik7c construct is inactive in alkaline phosphatase activity [Kotajima 2014]; construction of a fused sensor, Hik2n-Hik7c, which has the signal input domain of Hik2 and the kinase domain of the phosphate-deficiency sensor Hik7. The coding region of the hik7 gene is replaced with the fused sensor to evaluate the signalling activity in vivo as the activity of alkaline phosphatase (AP), which is regulated by Hik7. Cells expressing Hik2n-Hik7c have weak AP activities under standard growth conditions. Saline stress by NaCl induces AP activity in a dose-dependent manner. Hik2n-Hik7c responds to Cl- concentration. Amino acid substitutions in the signal input domain of Hik2 all result in loss of this responsiveness, i.e. mutants Q22A, P114A, G123A, R129K, W134F, Q141A and D156A completely lose AP activity [Kotajima 2014]; P114A site-directed mutagenesis, the point mutant of recombinant fused sensor, Hik2n-Hik7c construct is inactive in alkaline phosphatase activity [Kotajima 2014]; Q141A site-directed mutagenesis, the point mutant of recombinant fused sensor, Hik2n-Hik7c construct is inactive in alkaline phosphatase activity [Kotajima 2014]; Q22A site-directed mutagenesis, the point mutant of recombinant fused sensor, Hik2nHik7c construct is inactive in alkaline phosphatase activity [Kotajima 2014]
Variants in Synechocystis sp.: R129K site-directed mutagenesis, the point mutant of recombinant fused sensor, Hik2n-Hik7c construct is inactive in alkaline phosphatase activity [Kotajima 2014]; W134F site-directed mutagenesis, the point mutant of recombinant fused sensor, Hik2n-Hik7c construct is inactive in alkaline phosphatase activity [Kotajima 2014]; D300A (site-directed mutagenesis, the mutation might change the dimeric configuration of the PAS domain, thereby enhancing the negative effect on kinase activity. The D300A-mutated PAS domain of Hik33 also forms dimer in the assay. The Hik33n-SphSc mutant shows reduced expression under non-stressed and salt-stressed conditions compared to unaltered Hik33n-SphSc) [Shimura 2012]; D389A (site-directed mutagenesis, the Hik33n-SphSc mutant shows only slightly reduced expression under non-stressed conditions and highly reduced expression under salt-stressed conditions compared to unaltered Hik33n-SphSc) [Shimura 2012]; D412N (site-directed mutagenesis, the Hik33n-SphSc mutant shows only slightly reduced expression under non-stressed conditions and highly reduced expression under salt-stressed conditions compared to unaltered Hik33n-SphSc) [Shimura 2012]; E416Q (site-directed mutagenesis, the Hik33n-SphSc mutant shows normal expression under non-stressed conditions and highly reduced expression under salt-stressed conditions compared to unaltered Hik33n-SphSc) [Shimura 2012]; G405A (site-directed mutagenesis, the Hik33n-SphSc mutant shows only slightly reduced expression under non-stressed conditions and highly reduced expression under salt-stressed conditions compared to unaltered Hik33n-SphSc) [Shimura 2012]; G405S (site-directed mutagenesis, the Hik33n-SphSc mutant shows only slightly reduced expression under non-stressed conditions and no expression under salt-stressed conditions compared to unaltered Hik33n-SphSc) [Shimura 2012]; generation of a series of chimeric proteins that include the N-terminal region of Hik33 (M1-A422) and the C-terminal region (Q197-P430) of SphS, a histidine kinase that senses phosphate-deficient conditions. The chimeric protein Hik33n-SphSc regulates expression of the phoA gene under stress conditions. Under standard growth conditions, cells that harbor the gene for Hik33n-SphSc express phoA, whereas the expression of phoA is repressed under salt stress and under cold stress [Shimura 2012]; generation of a series of chimeric proteins that include the N-terminal region of stress regulator histidine kinase Hik33 (M1-A422) and the C-terminal region (Q197-P430) of SphS. The chimeric protein Hik33n-SphSc regulates expression of the phoA gene under stress conditions. Under standard growth conditions, cells that harbor the gene for Hik33n-SphSc express phoA, whereas the expression of phoA is repressed under salt stress and under cold stress [Shimura 2012]

References:
[Klein 1994] Klein, C.; Entian, K.D. Genes involved in self-protection against the lantibiotic subtilin produced by Bacillus subtilis ATCC 6633 (1994), Appl. Environ. Microbiol., 60, 2793-2801.
[Hyyrylainen 2001] Hyyrylainen, H.L.; Bolhuis, A.; Darmon, E.; Muukkonen, L.; Koski, P.; Vitikainen, M.; Sarvas, M.; Pragai, Z.; Bron, S.; van Dijl, J.M.; Kontinen, V.P. A novel two-component regulatory system in Bacillus subtilis for the survival of severe secretion stress (2001), Mol. Microbiol., 41, 1159-1172.
[Kunst 1997] Kunst, F.; Ogasawara, N.; Moszer, I.; et al The complete genome sequence of the gram-positive bacterium Bacillus subtilis (1997), Nature, 390, 249-256.
[Medina 1997] Medina, N.; Vannier, F.; Roche, B.; Autret, S.; Levine, A.; Seror, S.J. Sequencing of regions downstream of addA (98 degrees) and citG (289 degrees) in Bacillus subtilis (1997), Microbiology, 143, 3305-3308.
[Wipat 1998] Wipat, A.; Brignell, S.C.; Guy, B.J.; et al. The yvsA-yvqA (293 degrees-289 degrees) region of the Bacillus subtilis chromosome containing genes involved in metal ion uptake and a putative sigma factor (1998), Microbiology, 144, 1593-1600.
[Yamamoto 2000] Yamamoto, H.; Murata, M.; Sekiguchi, J. The CitST two-component system regulates the expression of the Mg-citrate transporter in Bacillus subtilis (2000), Mol. Microbiol., 37, 898-912.
[Yamamoto 1997b] Yamamoto, H.; Uchiyama, S.; Nugroho, F.A.; Sekiguchi, J. Cloning and sequencing of a 35.7 kb in the 70 degree-73 degree region of the Bacillus subtilis genome reveal genes for a new two-component system, three spore germination proteins, an iron uptake system and a general stress response protein (1997), Gene, 194, 191-199.
[Henner 1988] Henner, D.J.; Yang, M.; Ferrari, E. Localization of Bacillus subtilis sacU(Hy) mutations to two linked genes with similarities to the conserved procaryotic family of two-component signalling systems (1988), J. Bacteriol., 170, 5102-5109.
[Kunst 1988] Kunst, F.; Debarbouille, M.; Msadek, T.; Young, M.; Mauel, C.; Karamata, D.; Klier, A.; Rapoport, G.; Dedonder, R. Deduced polypeptides encoded by the Bacillus subtilis sacU locus share homology with two-component sensor-regulator systems (1988), J. Bacteriol., 170, 5093-5101.
[Tanaka 1988] Tanaka, T.; Kawata, M. Cloning and characterization of Bacillus subtilis iep, which has positive and negative effects on production of extracellular proteases (1988), J. Bacteriol., 170, 3593-3600.
[Antoniewski 1990] Antoniewski, C.; Savelli, B.; Stragier, P. The spoIIJ gene, which regulates early developmental steps in Bacillus subtilis, belongs to a class of environmentally responsive genes (1990), J. Bacteriol., 172, 86-93.
[Perego 1989] Perego, M.; Cole, S.P.; Burbulys, D.; Trach, K.; Hoch, J.A. Characterization of the gene for a protein kinase which phosphorylates the sporulation-regulatory proteins Spo0A and Spo0F of Bacillus subtilis (1989), J. Bacteriol., 171, 6187-6196.
[Bartsevich 1995] Bartsevich, V.V.; Shestakov, S.V. The dspA gene product of the cyanobacterium Synechocystis sp. strain PCC 6803 influences sensitivity to chemically different growth inhibitors and has amino acid similarity to histidine protein kinases (1995), Microbiology, 141, 2915-2920.
[Kaneko 1996] Kaneko, T.; Sato, S.; Kotani, H.; et al. Sequence analysis of the genome of the unicellular cyanobacterium Synechocystis sp. strain PCC6803. II. Sequence determination of the entire genome and assignment of potential protein-coding regions (1996), DNA Res., 3, 109-136.
[Reilly 1988] Reilly, P.; Hulmes, J.D.; Pan, Y.C.; Nelson, N. Molecular cloning and sequencing of the psaD gene encoding subunit II of photosystem I from the cyanobacterium, Synechocystis sp. PCC 6803 (1988), J. Biol. Chem., 263, 17658-17662.
[Lapidus 1997] Lapidus, A.; Galleron, N.; Sorokin, A.; Ehrlich, S.D. Sequencing and functional annotation of the Bacillus subtilis genes in the 200 kb rrnB-dnaB region (1997), Microbiology, 143, 3431-3441.
[Seki 1988] Seki, T.; Yoshikawa, H.; Takahashi, H.; Saito, H. Nucleotide sequence of the Bacillus subtilis phoR gene (1988), J. Bacteriol., 170, 5935-5938.
[Fuhrer 1991] Fuhrer, D.K.; Ordal, G.W. Bacillus subtilis CheN, a homolog of CheA, the central regulator of chemotaxis in Escherichia coli (1991), J. Bacteriol., 173, 7443-7448.
[Klein 1993] Klein, C.; Kaletta, C.; Entian, K.D. Biosynthesis of the lantibiotic subtilin is regulated by a histidine kinase/response regulator system (1993), Appl. Environ. Microbiol., 59, 296-303.
[Sorokin 1993] Sorokin, A.; Zumstein, E.; Azevedo, V.; Ehrlich, S.D.; Serror, P. The organization of the Bacillus subtilis 168 chromosome region between the spoVA and serA genetic loci, based on sequence data (1993), Mol. Microbiol., 10, 385-395.
[Sun 1996] Sun, G.; Sharkova, E.; Chesnut, R.; Birkey, S.; Duggan, M.F.; Sorokin, A.; Pujic, P.; Ehrlich, S.D.; Hulett, F.M. Regulators of aerobic and anaerobic respiration in Bacillus subtilis (1996), J. Bacteriol., 178, 1374-1385.
[Kobayashi 1995] Kobayashi, K.; Shoji, K.; Shimizu, T.; Nakano, K.; Sato, T.; Kobayashi, Y. Analysis of a suppressor mutation ssb (kinC) of sur0B20 (spo0A) mutation in Bacillus subtilis reveals that kinC encodes a histidine protein kinase (1995), J. Bacteriol., 177, 176-182.
[LeDeaux 1995] LeDeaux, J.R.; Grossman, A.D. Isolation and characterization of kinC, a gene that encodes a sensor kinase homologous to the sporulation sensor kinases KinA and KinB in Bacillus subtilis (1995), J. Bacteriol., 177, 166-175.
[Winters 1996] Winters, P.; Caldwell, R.; Enfield, L.; Ferrari, E. The ampS-nprE (124 degrees-127 degrees) region of the Bacillus subtilis 168 chromosome: sequencing of a 27 kb segment and identification of several genes in the area (1996), Microbiology, 142, 3033-3037.
[Oudega 1997] Oudega, B.; Koningstein, G.; Rodrigues, L.; de Sales Ramon, M.; Hilbert, H.; Dusterhoft, A.; Pohl, T.M.; Weitzenegger, T. Analysis of the Bacillus subtilis genome: cloning and nucleotide sequence of a 62 kb region between 275 degrees (rrnB) and 284 degrees (pai) (1997), Microbiology, 143, 2769-2774.
[Trach 1993] Trach, K.A.; Hoch, J.A. Multisensory activation of the phosphorelay initiating sporulation in Bacillus subtilis: identification and sequence of the protein kinase of the alternate pathway (1993), Mol. Microbiol., 8, 69-79.
[Fabret 1998] Fabret, C.; Hoch, J.A. A two-component signal transduction system essential for growth of Bacillus subtilis: implications for anti-infective therapy (1998), J. Bacteriol., 180, 6375-6383.
[Fukuchi 2000] Fukuchi, K.; Kasahara, Y.; Asai, K.; Kobayashi, K.; Moriya, S.; Ogasawara, N. The essential two-component regulatory system encoded by yycF and yycG modulates expression of the ftsAZ operon in Bacillus subtilis (2000), Microbiology, 146, 1573-1583.
[Kaneko 1995] Kaneko, T.; Tanaka, A.; Sato, S.; Kotani, H.; Sazuka, T.; Miyajima, N.; Sugiura, M.; Tabata, S. Sequence analysis of the genome of the unicellular cyanobacterium Synechocystis sp. strain PCC6803. I. Sequence features in the 1 Mb region from map positions 64% to 92% of the genome (1995), DNA Res., 2; 153-166, 191-158.
[Park 2000] Park, C.M.; Shim, J.Y.; Yang, S.S.; Kang, J.G.; Kim, J.I.; Luka, Z.; Song, P.S. Chromophore-apoprotein interactions in Synechocystis sp. PCC6803 phytochrome Cph1 (2000), Biochemistry, 39, 6349-6356.
[Yeh 1997] Yeh, K.C.; Wu, S.H.; Murphy, J.T.; Lagarias, J.C. A cyanobacterial phytochrome two-component light sensory system (1997), Science, 277, 1505-1508.
[Paithoonrangsarid 2004] Paithoonrangsarid, K.; Shoumskaya, M.A.; Kanesaki, Y.; Satoh, S.; Tabata, S.; Los, D.A.; Zinchenko, V.V.; Hayashi, H.; Tanticharoen, M.; Suzuki, I.; Murata, N. Five histidine kinases perceive osmotic stress and regulate distinct sets of genes in Synechocystis (2004), J. Biol. Chem., 279, 53078-53086.
[Suzuki 2005] Suzuki, I.; Kanesaki, Y.; Hayashi, H.; Hall, J.J.; Simon, W.J.; Slabas, A.R.; Murata, N. The histidine kinase Hik34 is involved in thermotolerance by regulating the expression of heat shock genes in Synechocystis (2005), Plant Physiol., 138, 1409-1421.
[Marin 2003] Marin, K.; Suzuki, I.; Yamaguchi, K.; Ribbeck, K.; Yamamoto, H.; Kanesaki, Y.; Hagemann, M.; Murata, N. Identification of histidine kinases that act as sensors in the perception of salt stress in Synechocystis sp. PCC 6803 (2003), Proc. Natl. Acad. Sci. USA, 100, 9061-9066.
[Murata 2006] Murata, N.; Los, D.A. Histidine kinase Hik33 is an important participant in cold-signal transduction in cyanobacteria (2006), Physiol. Plant., 126, 17-27.
[Kanesaki 2007] Kanesaki, Y.; Yamamoto, H.; Paithoonrangsarid, K.; Shoumskaya, M.; Suzuki, I.; Hayashi, H.; Murata, N. Histidine kinases play important roles in the perception and signal transduction of hydrogen peroxide in the cyanobacterium, Synechocystis sp. PCC 6803 (2007), Plant J., 49, 313-324.
[Lee 2008] Lee, J.; Tomchick, D.R.; Brautigam, C.A.; Machius, M.; Kort, R.; Hellingwerf, K.J.; Gardner, K.H. Changes at the KinA PAS-A dimerization interface influence histidine kinase function (2008), Biochemistry, 47, 4051-4064.
[Fukushima 2008] Fukushima, T.; Szurmant, H.; Kim, E.J.; Perego, M.; Hoch, J.A. A sensor histidine kinase co-ordinates cell wall architecture with cell division in Bacillus subtilis (2008), Mol. Microbiol., 69, 621-632.
[Michel 2009] Michel, K.P.; Schroeder, A.K.; Zimmermann, M.; Brandt, S.; Pistorius, E.K.; Frankenberg-Dinkel, N.; Staiger, D. The hybrid histidine kinase Slr1759 of the cyanobacterium Synechocystis sp. PCC 6803 contains FAD at its PAS domain (2009), Arch. Microbiol., 191, 553-559.
[Kim 2010] Kim, Y.P.; Yeo, K.J.; Kim, M.H.; Kim, Y.C.; Jeon, Y.H. Structural characterization of the intra-membrane histidine kinase YbdK from Bacillus subtilis in DPC micelles (2010), Biochem. Biophys. Res. Commun., 391, 1506-1511.
[Jacques 2008] Jacques, D.A.; Langley, D.B.; Jeffries, C.M.; Cunningham, K.A.; Burkholder, W.F.; Guss, J.M.; Trewhella, J. Histidine kinase regulation by a cyclophilin-like inhibitor (2008), J. Mol. Biol., 384, 422-435.
[Kimura 2009] Kimura, S.; Shiraiwa, Y.; Suzuki, I. Function of the N-terminal region of the phosphate-sensing histidine kinase, SphS, in Synechocystis sp. PCC 6803 (2009), Microbiology, 155, 2256-2264.
[Cunningham 2009] Cunningham, K.A.; Burkholder, W.F. The histidine kinase inhibitor Sda binds near the site of autophosphorylation and may sterically hinder autophosphorylation and phosphotransfer to Spo0F (2009), Mol. Microbiol., 71, 659-677.
[Buelow 2010] Buelow, D.R.; Raivio, T.L. Three (and more) component regulatory systems - auxiliary regulators of bacterial histidine kinases (2010), Mol. Microbiol., 75, 547-566.
[Sakayori 2009] Sakayori, T.; Shiraiwa, Y.; Suzuki, I. A Synechocystis homolog of SipA protein, Ssl3451, enhances the activity of the histidine kinase Hik33 (2009), Plant Cell Physiol., 50, 1439-1448.
[Albanesi 2009] Albanesi, D.; Martin, M.; Trajtenberg, F.; Mansilla, M.C.; Haouz, A.; Alzari, P.M.; de Mendoza, D.; Buschiazzo, A. Structural plasticity and catalysis regulation of a thermosensor histidine kinase (2009), Proc. Natl. Acad. Sci. USA, 106, 16185-16190.
[Kotajima 2014] Kotajima, T.; Shiraiwa, Y.; Suzuki, I. Functional analysis of the N-terminal region of an essential histidine kinase, Hik2, in the cyanobacterium Synechocystis sp. PCC 6803 (2014), FEMS Microbiol. Lett., 351, 88-94.
[Shemesh 2013] Shemesh, M.; Chai, Y. A combination of glycerol and manganese promotes biofilm formation in Bacillus subtilis via histidine kinase KinD signaling (2013), J. Bacteriol., 195, 2747-2754.
[Trajtenberg 2010] Trajtenberg, F.; Grana, M.; Ruetalo, N.; Botti, H.; Buschiazzo, A. Structural and enzymatic insights into the ATP binding and autophosphorylation mechanism of a sensor histidine kinase (2010), J. Biol. Chem., 285, 24892-24903.
[Cerveny 2015] Cerveny, J.; Sinetova, M.A.; Zavrel, T.; Los, D.A. Mechanisms of high temperature resistance of Synechocystis sp. PCC 6803: an impact of histidine kinase 34 (2015), Life, 5, 676-699.
[Devi 2015] Devi, S.N.; Vishnoi, M.; Kiehler, B.; Haggett, L.; Fujita, M. In vivo functional characterization of the transmembrane histidine kinase KinC in Bacillus subtilis (2015), Microbiology, 161, 1092-1104.
[Fukushima 2011] Fukushima, T.; Furihata, I.; Emmins, R.; Daniel, R.A.; Hoch, J.A.; Szurmant, H. A role for the essential YycG sensor histidine kinase in sensing cell division (2011), Mol. Microbiol., 79, 503-522.
[Shimura 2012] Shimura, Y.; Shiraiwa, Y.; Suzuki, I. Characterization of the subdomains in the N-terminal region of histidine kinase Hik33 in the cyanobacterium Synechocystis sp. PCC 6803 (2012), Plant Cell Physiol., 53, 1255-1266.
[Geiger 2017] Geiger, C.; Spiess, T.; Korn, S.; Koetter, P.; Entian, K. Specificity of subtilin-mediated activation of histidine kinase SpaK (2017), Appl. Environ. Microbiol., 83, e00781 .
[Bortolotti 2020] Bortolotti, A.; Vazquez, D.; Almada, J.; Inda, M.; Drusin, S.; Villalba, J.; Moreno, D.; Ruysschaert, J.; Cybulski, L. A transmembrane histidine kinase functions as a pH sensor (2020), Biomolecules, 10, 1183 .